Reaction: NADP+ + Normorphine <-> H+ + NADPH + Normorphinone (SABIO-RK)

Cavia porcellus: morphine 6-dehydrogenase (EC 1.1.1.218). Source: Purification and characterization of guinea pig liver morphine 6-dehydrogenase (PMID 2580834).
  NADP+ + Normorphine => Normorphinone + H+ + NADPH; tissue liver; rate law Michaelis-Menten; pH 9.1, 25 °C; Vmax 2.5e-05 katal g^-1, Km(Normorphine) 0.00015 M, concentration(NADP+) 0.001 M, Vmax/Km(Normorphine) 0.1667 katal M^-1 g^-1